hsa-miR-1-3p
Type: microRNA
Organism: Homo sapiens
Identifier: URS00001DC04F_9606

Targets:
1. hsa-miR-1-3p (microRNA) represses the expression of FZD7 by post transcriptional regulation. PMID 26497855
2. hsa-miR-1-3p (microRNA) represses the expression of TNKS2 by post transcriptional regulation. PMID 26497855